Compound: Polychloroprene
KEGG compound C19502

Properties:
* Formula: (C4H5Cl)n

Comment:
* polymer of Chloroprene

Cross-references:
* CAS: 9010-98-4
* PubChem: 124490174
